MNXR94693: 1,4-alpha-D-glucan transport via ABC system (periplasm)

Reaction: H(+) (MNXM1) [side 1] + ADP (MNXM40333) [side 1] + 1,4-alpha-D-glucan (MNXM733515) [side 1] + phosphate (MNXM9) [side 1] = ATP (MNXM3) [side 1] + 1,4-alpha-D-glucan (MNXM733515) [side 2] + H2O (WATER) [side 1]
Mass and charge balanced. Transport between compartments.
Compounds:
- H(+) (MNXM1; mnx:PROTON), H, charge 1, SMILES [H+]
- ADP (MNXM40333; chebi:456216), C10H12N5O10P2, charge -3, SMILES NC1=NC=NC2=C1N=CN2[C@@H]1O[C@H](COP(=O)([O-])OP(=O)([O-])[O-])[C@@H](O)[C@H]1O
- 1,4-alpha-D-glucan (MNXM733515; biggM:14glucan), C36H62O31, charge 0, SMILES OCC1OC(OC2C(CO)OC(OC3C(CO)OC(OC4C(CO)OC(OC5C(CO)OC(OC6C(CO)OC(O)C(O)C6O)C(O)C5O)C(O)C4O)C(O)C3O)C(O)C2O)C(O)C(O)C1O
- phosphate (MNXM9; chebi:43474), HO4P, charge -2, SMILES [H]OP(=O)([O-])[O-]
- ATP (MNXM3; chebi:30616), C10H12N5O13P3, charge -4, SMILES NC1=NC=NC2=C1N=CN2[C@@H]1O[C@H](COP(=O)([O-])OP(=O)([O-])OP(=O)([O-])[O-])[C@@H](O)[C@H]1O
- H2O (WATER; mnx:WATER), H2O, charge 0, SMILES [H]O[H]

The same reaction in each source database:
- BiGG 14GLUCANabcpp (1,4-alpha-D-glucan transport via ABC system (periplasm)): 1,4-alpha-D-glucan [cytosol] + ADP C10H12N5O10P2 [cytosol] + H+ [cytosol] + Phosphate [cytosol] = ATP C10H12N5O13P3 [cytosol] + H2O H2O [cytosol] + 1,4-alpha-D-glucan [periplasm]
